# (3Z)-Hex-3-en-1-yl acetate
KEGG compound C19757
Also called: (Z)-3-Hexen-1-ol acetate; cis-3-Hexenyl acetate

Properties:
  Formula: C8H14O2
  Exact mass: 142.0994
  Mol weight: 142.20

Reactions:
  Acetyl-CoA + 3-Hexenol <=> (3Z)-Hex-3-en-1-yl acetate + CoA (R09631, EC 2.3.1.195)

Pathways:
  alpha-Linolenic acid metabolism (map00592)
  Biosynthesis of secondary metabolites (map01110)

Classification:
  Lipids > FA  Fatty acyls > FA07 Fatty esters > FA0710 Short fatty esters

Cross-references:
  CAS: 3681-71-8
  PubChem: 135626224
  LIPIDMAPS: LMFA07010181
  KNApSAcK: C00048964
